Reaction: aluminium(3+) (MNXM729497) [side 1] = aluminium(3+) (MNXM729497) [side 2]
Mass and charge balanced. Transport between compartments.
Compounds:
- aluminium(3+) (MNXM729497; chebi:49470), Al, charge 3, SMILES [Al+3]

The same reaction in each source database:
- ModelSEED: Al+++ [inside] = Al+++ [outside]

Names: TrnRxn_cpd24344

Source identifiers: ModelSEED rxn39164
MetaNetX MNXR182771
